Proposed model for the role of LPS in generating inflammation and its relationship with obesity
Role of Gut Microbiota in the Aetiology of Obesity: Proposed Mechanisms and Review of the Literature. Muhammad Jaffar Khan, et al. J Obes. 2016;2016:7353642. PMC5040794, Figure 3

Proposed model for the role of LPS in generating inflammation and its relationship with obesity. Concept adapted from [–]. Altered mucosal barrier function due to reduced expression of glucagon like peptides 1 and 2 (GLP-1 and GLP-2) leads to altered mucosal function and reduced synthesis of tight junction proteins, Zonula Occludin-1 and Zonula Occludin-2 (ZO-1, ZO-2), increasing gut permeability. This allows LPS to enter the systemic circulation inducing the release of proinflammatory cytokines. Proinflammatory cytokines result in activation of a family of kinases JNK and IKK (inhibitor of NFkB kinase) that increase the expression of inflammatory and lipid metabolism genes. Subcutaneous administration of LPS, hyperglycaemia, and insulin resistance induces the same pathway by increasing the endoplasmic reticulum and mitochondrial stress. Type-2 diabetes, hyperglycaemia, and insulin resistance also cause macrophage infiltration and inflammatory cytokine release leading to the same process. HF: high fat diet [–].

Text mining of the figure suggests these Homo sapiens genes: MAPK10, IKBKB, MAPK9, MAPK8, GCG, IRF6, IKBKG, CD36, CHUK
